Pathway figure: The Beta-catenin degradation complex
Paper: Wnt/β-catenin signaling: new (and old) players and new insights. He Huang, et al. Curr Opin Cell Biol. ;20(2):119-125. PMC2390924, F1
Candidate Homo sapiens genes, from OCR of the figure and alias matching: GSK3B, CHKA, APC, GSK3A, AXIN1, BTRC, AXIN2, AMER1

Caption: The β-catenin degradation complex. This complex is assembled by Axin, and containsβ-catenin, APC, GSK3 and CK1. PP1 and WTX may also associate with the Axin complex. β-catenin phosphorylation by CK1 and GSK3 results in β-catenin recognition by β-Trcp, thereby triggering its degradation (1). Note that CK1 and GSK3 also phosphorylate Axin and APC, and in general these phosphorylation events result in tighter association of Axin and APC with β-catenin. PP1 dephosphorylation of Axin (at sites phosphorylated by CK1) reduces/releases GSK3-binding to Axin, which should not only result in less β-catenin phosphorylation by GSK3, but also less Axin phosphorylation by GSK3, thereby releasing β-catenin from Axin as well (2). APC has a role in Axin degradation (3) in addition to β-catenin degradation (1), thus plays dual functions in the Wnt pathway.
